MNXR183037: reaction in the MetaNetX namespace

Reaction: UDP + nLc7Cer = UDP-N-acetyl-alpha-D-glucosamine + nLc6Cer
Not balanced or not checked.
Compounds:
- UDP (MNXM1102128; chebi:58223), C9H11N2O12P2, charge -3, SMILES O=C1C=CN([C@@H]2O[C@H](COP(=O)([O-])OP(=O)([O-])[O-])[C@@H](O)[C@H]2O)C(=O)N1
- nLc7Cer (MNXM9255; keggG:G00068)
- UDP-N-acetyl-alpha-D-glucosamine (MNXM1104529; chebi:57705), C17H25N3O17P2, charge -2, SMILES CC(=O)N[C@H]1[C@@H](OP(=O)([O-])OP(=O)([O-])OC[C@H]2O[C@@H](N3C=CC(=O)NC3=O)[C@H](O)[C@@H]2O)O[C@H](CO)[C@@H](O)[C@@H]1O
- nLc6Cer (MNXM4137; hmdb:HMDB0062507), C60H105N3O33, charge 0, SMILES CCCCCCCCCCCCCC=C[C@@H](O)[C@H](CO[C@@H]1O[C@H](CO)[C@@H](O[C@@H]2O[C@H](CO)[C@H](O)[C@H](O[C@@H]3O[C@H](CO)[C@@H](O[C@@H]4O[C@H](CO)[C@H](O)[C@H](O[C@@H]5O[C@H](CO)[C@@H](O[C@@H]6O[C@H](CO)[C@H](O)[C@H](O)[C@H]6O)[C@H](O)[C@H]5N=C(C)O)[C@H]4O)[C@H](O)[C@H]3N=C(C)O)[C@H]2O)[C@H](O)[C@H]1O)N=C(C)O

The same reaction in each source database:
- ModelSEED rxn39568: UDP-N-acetylglucosamine + nLc6Cer = UDP + nLc7Cer
